Reaction: 1-hexadecanoyl-2-octadecanoyl-sn-glycerol-3-phosphate (MNXM1093526) + ethanolamine (MNXM218) = Phosphatidylethanolamine(16:0/18:0) (MNXM1093847) + H2O (WATER)
Not balanced or not checked.

The same reaction in each source database:
- BiGG: Ethanolamine + H+ + 1-hexadecanoyl-2-octadecanoyl-sn-glycerol-3-phosphate = H2O H2O + Phosphatidylethanolamine(16:0/18:0)

Names: Phospholipase D (16:0/18:0) (phosphatidylethanolamine)

Source identifiers: BiGG PLDPE_PALM_STC_c
MetaNetX MNXR162256
